Organism: Homo sapiens
Source: Almen2009, classes

Members (6):
1. KCNMA1, KCNN1, KCNN3, KCNN4, KCNT2, KCNU1

Category: Ca_Activated_Potassium_Channels;Channels;Voltage_gated_ion_channels